Transport systems of one family in the Transporter Classification Database (Methyltransfer-driven transporters).

Na+-transporting tetrahydromethanopterin S-methyltransferase (NMM), MtrABCDEFGH (Harms et al. 1995). MtrA shows a short region of sequence similarity with MtrF; MtrB shows a shortregion of sezquence similarity with MtrG (all in their C-terminal TMSs). However, MtrC, D, E and H do not show noticable sequence similarity with other members of this system.
  Example: NMM of Methanothermobacter marburgensis (Methanobacterium thermoautotrophicum) MtrA, Chain A, (238 residues); MtrB, Chain B, (100 residues); MtrC, Chain C, (267 residues); MtrD, Chain D, (233 residues); MtrE, Chain 1, (295 residues); MtrF, Chain 2, (68 residues); MtrG, Chain 3, (86 residues); MtrH, Chain 4, (310 residues) [Archaea]
  Substrates: sodium(1+)
  Proteins: mtrD (P80183) - Tetrahydromethanopterin S-methyltransferase subunit D - Methanothermobacter marburgensis (strain ATCC BAA-927 / DSM 2133 / JCM 14651 / NBRC 100331 / OCM 82 / Marburg) (Methanobacterium thermoautotrophicum) - 6 TMS - Cell membrane / Multi-pass membrane protein; mtrA1 (P80184) - Tetrahydromethanopterin S-methyltransferase subunit A 1 - Methanothermobacter marburgensis (strain ATCC BAA-927 / DSM 2133 / JCM 14651 / NBRC 100331 / OCM 82 / Marburg) (Methanobacterium thermoautotrophicum) - 1 TMS - Cell membrane / Single-pass membrane protein; mtrC (P80185) - Tetrahydromethanopterin S-methyltransferase subunit C - Methanothermobacter marburgensis (strain ATCC BAA-927 / DSM 2133 / JCM 14651 / NBRC 100331 / OCM 82 / Marburg) (Methanobacterium thermoautotrophicum) - 8 TMS - Cell membrane / Multi-pass membrane protein; mtrE (P80186) - Tetrahydromethanopterin S-methyltransferase subunit E - Methanothermobacter marburgensis (strain ATCC BAA-927 / DSM 2133 / JCM 14651 / NBRC 100331 / OCM 82 / Marburg) (Methanobacterium thermoautotrophicum) - 7 TMS - Cell membrane / Multi-pass membrane protein; mtrH (P80187) - Tetrahydromethanopterin S-methyltransferase subunit H - Methanothermobacter marburgensis (strain ATCC BAA-927 / DSM 2133 / JCM 14651 / NBRC 100331 / OCM 82 / Marburg) (Methanobacterium thermoautotrophicum) - Cell membrane / Single-pass membrane protein; mtrF (Q50773) - Tetrahydromethanopterin S-methyltransferase subunit F - Methanothermobacter marburgensis (strain ATCC BAA-927 / DSM 2133 / JCM 14651 / NBRC 100331 / OCM 82 / Marburg) (Methanobacterium thermoautotrophicum) - 1 TMS - Cell membrane / Single-pass membrane protein; mtrG (Q50774) - Tetrahydromethanopterin S-methyltransferase subunit G - Methanothermobacter marburgensis (strain ATCC BAA-927 / DSM 2133 / JCM 14651 / NBRC 100331 / OCM 82 / Marburg) (Methanobacterium thermoautotrophicum) - 1 TMS - Cell membrane / Single-pass membrane protein; mtrB (Q59584) - Tetrahydromethanopterin S-methyltransferase subunit B - Methanothermobacter marburgensis (strain ATCC BAA-927 / DSM 2133 / JCM 14651 / NBRC 100331 / OCM 82 / Marburg) (Methanobacterium thermoautotrophicum) - 1 TMS - Cell membrane / Single-pass membrane protein
  PMIDs: 8223548, 8477726, 7737157, 9461302, 10338124

This is The Na+ Transporting Methyltetrahydromethanopterin:Coenzyme M Methyltransferase (NaT-MMM) Family (TC 3.C.1).